Signaling by Angiopoietin
Organism: Homo sapiens
Source: CellPhoneDB v5

Ligand -> receptor pairs (+ joins subunits):
- ANGPT2 -> TEK (ligand-receptor)
- ANGPT1 -> TEK (ligand-receptor)
- ANGPT4 -> TEK (ligand-receptor)

Ligand-side genes: ANGPT1 (Angiopoietin-1); ANGPT2 (Angiopoietin-2); ANGPT4 (Angiopoietin-4)
Receptor genes: TEK (Angiopoietin-1 receptor)